FcGRs and Their Relevance for the Activity of Anti-CD40 Antibodies
FcγRs and Their Relevance for the Activity of Anti-CD40 Antibodies. Isabell Lang, et al. Int J Mol Sci. 2022 Nov;23(21):12869. PMC9655775, F2

Two-step model of CD40 activation by CD40L (A) and anti-CD40 antibodies (B). In a first step, CD40L and anti-CD40 antibodies (αCD40) bind to monomeric (KDRm or KDα) or dimeric CD40 molecules (KDRd or KDα) with high affinity. The latter are formed to a small extent due to the weak autoaffinity of the CD40 pre-ligand binding assembly domain (PLAD; KDP). However, the trimeric (A) and dimeric CD40 complexes (B) resulting from CD40L and αCD40 binding are not sufficient, for example, to activate the classic NFκB signaling pathway. The latter requires the interaction of two (or more) trimeric TRAF adapter proteins and thus CD40 complexes with six or more receptor molecules, which can form in a second step by autoaggregation of CD40L- or αCD40-bound CD40 complexes. Due to the several powers of 10 increased local concentrations of trimeric and dimeric CD40 complexes that form in the cell–cell contact zone between CD40+ cells and membrane CD40L+ (A) or FcγR+ cells (B), respectively, membrane CD40L and FcγR-αCD40 complexes display a far stronger agonism than soluble CD40L and free αCD40 molecules. The micrographs shown in A illustrate the aggregation behavior of CD40, membrane CD40L, and CD40 in complex with memCD40L or soluble CD40L by help of fluorescent fusion proteins (CD40-YFP; CFP-memCD40L) or staining of Flag-tagged soluble CD40L with PE-conjugated anti-Flag antibody M2 (F-sCD40L). CD40 SC, CD40 signaling complex. Dotted lines indicate plasma membranes.
